# ARFGAP1
Type: protein
Organism: Homo sapiens
Identifier: Q8N6T3
Protein name: ADP-ribosylation factor GTPase-activating protein 1

Targets:
- ARFGAP1 up-regulates LRRK2 by binding. PMID 22363216
- ARFGAP1 up-regulates the activity of ARF1 as a GTPase-activating protein. PMID 10102276